Organism: Bos taurus
Type: enzyme
General function: Involved in cytokine activity
Specific function: Growth factor active in angiogenesis, vasculogenesis and endothelial cell growth. Induces endothelial cell proliferation, promotes cell migration, inhibits apoptosis and induces permeabilization of blood vessels. Binds to the FLT1/VEGFR1 and KDR/VEGFR2 receptors, heparan sulfate and heparin (By similarity). Binding to NRP1 receptor initiates a signaling pathway needed for motor neuron axon guidance and cell body migration, including for the caudal migration of facial motor neurons from rhombomere 4 to rhombomere 6 during embryonic development (By similarity).

## Associated metabolites
Heparan sulfate; Heparin; Sulfate

Protein: Vascular endothelial growth factor A (gene VEGFA, UniProt P15691, BMDBP01349)